Type: complex
Organism: Homo sapiens

Targets:
- [this complex] up-regulates the quantity of NADP(3-) (small molecule) by chemical modification. PMID 25203508
- [this complex] up-regulates the quantity of O-(S-3-oxoacylpantetheine-4'-phosphoryl)-L-serine(1-) residue (small molecule) by chemical modification. PMID 25203508
- [this complex] down-regulates the quantity of NADPH(4-) (small molecule) by chemical modification. PMID 25203508
- [this complex] down-regulates the quantity of O-(S-3-oxoacylpantetheine-4'-phosphoryl)-L-serine(1-) residue (small molecule) by chemical modification. PMID 25203508

Regulator: Mitochondrial 3-oxoacyl-[acyl-carrier-protein] reductase
Identifier: SIGNOR-C709
Members: HSD17B8, CBR4